Relations of Homo sapiens HOXB3 in Comparative Toxicogenomics Database, through Pathway Commons
Pathway Commons computed the links between genes from records about chemicals. Many just mean that two genes share a chemical or a treatment in the cited papers.

HOXB3 has its expression controlled by BMP4 [PMID 34480604]; EGF [PMID 34480604]; FGF1 [PMID 34480604]; FGF2 [PMID 34480604]; FGF9 [PMID 34480604]; GREP1 [PMID 34652879]; HGF [PMID 34480604]; INHBA [PMID 34480604]; MIR708; TGFB1 [PMID 30165855]; WNT3A [PMID 34480604].
HOXB3 is affected by 14-Deoxy-11,12-didehydroandrographolide [PMID 22101062]; 17beta-estradiol [PMID 30165855, 31614463]; 3-Nitrobenzanthrone [PMID 34036453]; 5-fluorouracil [PMID 24737281]; Arsenic [PMID 25304211]; CHIR 99021 [PMID 31711903, 34480604]; L-ascorbic acid [PMID 34480604]; L-ascorbic acid 2-phosphate [PMID 34480604]; XAV939 [PMID 34480604]; aflatoxin B1 [PMID 27153756]; all-trans-retinoic acid [PMID 16604517, 21934132, 31600526]; amosite asbestos [PMID 29626692]; aristolochic acid A [PMID 33212167]; arotinoid acid [PMID 34480604]; benzo[a]pyrene [PMID 27901495]; bisphenol A [PMID 23146750, 25181051, 30951980, 31715268]; bisphenol F [PMID 31601247]; butanal [PMID 26079696]; cisplatin [PMID 27392435]; cortisol [PMID 34480604]; crocidolite asbestos [PMID 29626692]; fulvestrant [PMID 31601247]; methotrexate [PMID 24449571]; nickel atom [PMID 24768652, 25583101]; pentanal [PMID 26079696].
HOXB3 is affected by perfluorooctanoic acid [PMID 23146750]; sodium arsenite [PMID 28589171]; temozolomide [PMID 31758290].
HOXB3 is in a complex with GREP1.